A lipid-related gene of Macaca mulatta (LIPID MAPS Proteome Database).

Name of this entry: DGKB, diacylglycerol kinase, beta 90kDa (Macaca mulatta).